EC 1.7.1.B1: xenobiotic reductase B (BRENDA)
Synonyms: flavoprotein reductase, old yellow enzyme, OYE, XenB, XenB protein, xenobiotic reductase B, xenobiotic reductase B (XenB)-like flavin reductase
KEGG pathways: Microbial metabolism in diverse environments; Nitrotoluene degradation

Protein:
- Pseudomonas putida, Pseudomonas putida JLR11, Pseudomonas aeruginosa, Pseudomonas sp. [Wittich 2008, Fetar 2011, Ho 2004, Ball 2020]
- xenA (Q3ZDM6), xenB (Q88PD0); Pseudomonas putida [Osorio 2019]
- xenB (Q88PD0); Pseudomonas putida, Pseudomonas putida KT 2240 [Van Dillewijn 2008a, Van Dillewijn 2008b]

Reaction and mechanism:
- 2,4,6-trinitrotoluene + 2 NADPH + 2 H+ = N-hydroxy-2-methyl-3,5-dinitroaniline + 2 NADP+ + H2O (The amount of N-hydroxy-2-methyl-3,5-dinitroaniline is larger than the amount of N-hydroxy-4-methyl-3,5-dinitroaniline formed. In a further nonenzymatic reaction nitrite is released and N-(2-methyl-3,5-dinitrophenyl)-N-4-methyl-3,5-dinitrophenyl-hydroxylamine and eventually N-(2-methyl-3,5-dinitrophenyl)-N-4-methyl-3,5-dinitroaniline are produced. In adidtion the aromatic ring of 2,4,6-trinitrotoluene is susceptible to nucleophilic attack by hydride ions to form Meisenheimer complex intermediates (monohydride and dihydride complexes) which also form the secondary diaryl hydroxylamines and the secondary diarylamine with release of nitrite); Pseudomonas putida [Van Dillewijn 2008a, Van Dillewijn 2008b, Wittich 2008]
- 2,4,6-trinitrotoluene + 2 NADPH + 2 H+ = N-hydroxy-4-methyl-3,5-dinitroaniline + 2 NADP+ + H2O (The amount of N-hydroxy-4-methyl-3,5-dinitroaniline is larger than the amount of N-hydroxy-2-methyl-3,5-dinitroaniline formed. In a further nonenzymatic reaction nitrite is released and N,N-bis-(3,5-dinitrotolyl)-hydroxylamine and eventually N,N-bis-(3,5-dinitrotolyl)-amine are produced. In addition the aromatic ring of 2,4,6-trinitrotoluene is susceptible to nucleophilic attack by hydride ions to form Meisenheimer complex intermediates (monohydride and dihydride complexes) which also form the secondary diaryl hydroxylamines and the secondary diarylamine with release of nitrite); Pseudomonas putida [Van Dillewijn 2008a, Van Dillewijn 2008b, Wittich 2008]

Substrates and products:
- ability to reduce nitroaromatic compounds, enzyme demonstrates type I and type II hydride transferase activity and reduced the nitro groups of 2,4,6-trinitrotoluene to hydroxylaminodinitrotoluene derivatives. The condensations of the primary products of type I and type II hydride transferases react with each other to yield diarylamines and nitrite, the latter can be further reduced to ammonium and serves as a nitrogen source for microorganisms in vivo; Pseudomonas putida, Pseudomonas putida KT 2240 [Van Dillewijn 2008a]
- enzyme additionally catalyzes reduction of nitrobenzene, reaction of EC 1.7.1.16; Pseudomonas sp. [Ho 2004]
- the enzyme shows no reactivity with CB1954; Pseudomonas putida [Ball 2020]
- 1,2,3-trinitroglycerol + 2 NADPH + 2 H+ -> ?; Pseudomonas putida [Osorio 2019]
- 2,4,6-trinitrophenol + 2 NADPH + 2 H+ -> ?; Pseudomonas putida [Osorio 2019]
- 2,4,6-trinitrotoluene + 2 NADPH + 2 H+ -> N-hydroxy-2-methyl-3,5-dinitroaniline + 2 NADP+ + H2O; Pseudomonas sp., Pseudomonas putida [Ho 2004, Osorio 2019]
- 2,4,6-trinitrotoluene + 2 NADPH + 2 H+ -> N-hydroxy-2-methyl-3,5-dinitroaniline + 2 NADP+ + H2O (product: i.e. 2-hydroxylamino-2,6-dinitrotoluene. The amount of N-hydroxy-2-methyl-3,5-dinitroaniline is larger than the amount of N-hydroxy-4-methyl-3,5-dinitroaniline formed. In a further nonenzymatic reaction nitrite is released and N-(2-methyl-3,5-dinitrophenyl)-N-4-methyl-3,5-dinitrophenyl-hydroxylamine and eventually N-(2-methyl-3,5-dinitrophenyl)-N-4-methyl-3,5-dinitroaniline are produced. In addition the aromatic ring of 2,4,6-trinitrotoluene is susceptibe to nucleophilic attack by hydride ions to form Meisenheimer complex intermediates (monohydride and dihydride complexes) which also form secondary diaryl hydroxylamines and secondary diarylamine with release of nitrite); Pseudomonas putida, Pseudomonas putida KT 2240 [Van Dillewijn 2008a, Van Dillewijn 2008b]
- 2,4,6-trinitrotoluene + 2 NADPH + 2 H+ -> N-hydroxy-4-methyl-3,5-dinitroaniline + 2 NADP+ + H2O (product: i.e. 4-hydroxylamino-2,6-dinitrotoluene. The amount of N-hydroxy-4-methyl-3,5-dinitroaniline is larger than the amount of N-hydroxy-2-methyl-3,5-dinitroaniline formed. In a further nonenzymatic reaction nitrite is released and N,N-bis-(3,5-dinitrotolyl)-hydroxylamine and eventually N,N-bis-(3,5-dinitrotolyl)-amine are produced. In addition the aromatic ring of 2,4,6-trinitrotoluene is susceptible to nucleophilic attack by hydride ions to form Meisenheimer complex intermediates (monohydride and dihydride complexes) which also form the secondary diaryl hydroxylamines and the secondary diarylamine with release of nitrite); Pseudomonas putida, Pseudomonas putida KT 2240 [Van Dillewijn 2008a, Van Dillewijn 2008b]
- CB1954 + NADPH + H+ -> ? + hydroxylamine + NADP+; Pseudomonas putida [Ball 2020]
- cyclohexenone + NADPH + H+ -> ?; Pseudomonas putida, Pseudomonas putida KT 2240 [Van Dillewijn 2008a]
- glycerol trinitrate + NADPH + H+ -> ?; Pseudomonas putida, Pseudomonas putida KT 2240 [Van Dillewijn 2008a]
- N-ethylmaleimide + NADPH + H+ -> ?; Pseudomonas putida [Van Dillewijn 2008a]

Cofactors:
- FMN; Pseudomonas putida [Osorio 2019]
- FMN (in the primary sequence of these proteins, a number of residues involved in interactions with the FMN cofactor is found); Pseudomonas putida [Van Dillewijn 2008a]
- NAD(P)H (enzyme preferentially uses NADPH as a cofactor); Pseudomonas putida [Van Dillewijn 2008a]

Metals and ions:
- NH4Cl (included in assay medium); Pseudomonas putida [Wittich 2008]
- Zn2+ (included in assay medium); Pseudomonas putida [Wittich 2008]

Inhibitors (-):
- not inhibitory: Fe2+; Pseudomonas sp. [Ho 2004]
- 2-mercaptoethanol; Pseudomonas sp. [Ho 2004]
- Ag+ (about 70% inhibition); Pseudomonas sp. [Ho 2004]
- Cu2+ (about 70% inhibition); Pseudomonas sp. [Ho 2004]
- Hg2+ (about 70% inhibition); Pseudomonas sp. [Ho 2004]

KM:
- 0.009 mM for 1,2,3-trinitroglycerol (pH and temperature not specified in the publication); Pseudomonas putida [Osorio 2019]
- 0.013 mM for NADPH (250 nM enzyme in 50 mM potassium phosphate buffer); Pseudomonas putida [Van Dillewijn 2008b]
- 0.027 mM for glycerol trinitrate (commentary); Pseudomonas putida [Van Dillewijn 2008a]
- 0.03 mM for 1,2,3-trinitroglycerol (pH and temperature not specified in the publication); Pseudomonas putida [Osorio 2019]
- 0.037 mM for 2,4,6-trinitrotoluene; Pseudomonas putida [Van Dillewijn 2008a]
- 0.037 mM for 2,4,6-trinitrotoluene (pH and temperature not specified in the publication); Pseudomonas putida [Osorio 2019]
- 0.044 mM for N-ethylmaleimide (commentary); Pseudomonas putida [Van Dillewijn 2008a]
- 0.048 mM for 2,4,6-trinitrotoluene (250 nM enzyme in 50 mM potassium phosphate buffer); Pseudomonas putida [Van Dillewijn 2008b]
- 0.077 mM for NADPH; Pseudomonas putida [Van Dillewijn 2008a]
- 0.158 mM for cyclohexenone (commentary); Pseudomonas putida [Van Dillewijn 2008a]
- 0.457 mM for CB1954 (genetically modified protein XenB-cys, at pH 7.2 temperature not specified in the publication); Pseudomonas putida [Ball 2020]
- 0.5 mM for 2,4,6-trinitrotoluene (pH and temperature not specified in the publication); Pseudomonas putida [Osorio 2019]
- 1.69 mM for CB1954 (genetically modified protein XenB-his, at pH 7.2 temperature not specified in the publication); Pseudomonas putida [Ball 2020]

kcat:
- 1.8 s-1 for CB1954 (genetically modified protein XenB-cys, at pH 7.2 temperature not specified in the publication); Pseudomonas putida [Ball 2020]
- 8.2 s-1 for CB1954 (genetically modified protein XenB-his, at pH 7.2 temperature not specified in the publication); Pseudomonas putida [Ball 2020]

kcat/KM:
- 3.9 mM-1 s-1 for CB1954 (genetically modified protein XenB-cys, at pH 7.2 temperature not specified in the publication); Pseudomonas putida [Ball 2020]
- 4.9 mM-1 s-1 for CB1954 (genetically modified protein XenB-his, at pH 7.2 temperature not specified in the publication); Pseudomonas putida [Ball 2020]

Specific activity:
- Vmax is denoted with 112 micromol/min/mg protein, XenB exhibits the highest Vmax values and the most favorable Vmax/Km relationship for 2,4,6-trinitrotoluene compared to those of the other active xenobiotic reductases of Pseudomonas putida KT2440; Pseudomonas putida [Van Dillewijn 2008a]
- 1.88 µmol/min/mg (highest specific activity within xenobiotic reductases A to F); Pseudomonas putida [Van Dillewijn 2008a]
- 105 µmol/min/mg (pH 7.0); Pseudomonas putida [Van Dillewijn 2008b]
- 5.01 µmol/min/mg (pH 7.0, 30°C); Pseudomonas sp. [Ho 2004]

Expression:
- presence of chloramphenicol does not induce expression of enzyme gene; Pseudomonas aeruginosa [Fetar 2011]
- up-regulated (expression of enzyme gene xenB is induced by S-nitrosoglutathione in a mutant lacking multidrug-resistance system MexEF-OprN); Pseudomonas aeruginosa [Fetar 2011]

Subunits:
- x * 27000, SDS-PAGE; Pseudomonas sp. [Ho 2004]
- homodimer; Pseudomonas putida [Osorio 2019]
- homodimer (2 * 39000, SDS-PAGE); Pseudomonas putida [Ball 2020]
- homodimer (2 * 40000, SDS-PAGE); Pseudomonas putida [Ball 2020]
- monomer (in solution); Pseudomonas putida [Van Dillewijn 2008a]

Molecular weight:
- determined by gel filtration, molecular masses of the His6-tagged proteins XenA to XenF are in the range of 40900 to 42600 Da; Pseudomonas putida [Van Dillewijn 2008a]
- 27000 Da (x * 27000, SDS-PAGE); Pseudomonas sp. [Ho 2004]

pH optimum:
- 7; Pseudomonas sp. [Ho 2004]
- 7 (assay at); Pseudomonas putida [Van Dillewijn 2008a, Van Dillewijn 2008b, Wittich 2008]

Temperature optimum:
- 25 °C (assay at); Pseudomonas putida [Van Dillewijn 2008a, Van Dillewijn 2008b, Wittich 2008]
- 30 °C; Pseudomonas sp. [Ho 2004]

Cloning:
- expressed in Escherichia coli Rosetta pLysS cells; Pseudomonas putida [Ball 2020]
- For His-tagged protein production, plasmid is transformed into Escherichia coli BL21 pLysS.; Pseudomonas putida [Wittich 2008]
- xenB gene is amplified using appropriate primers with BamHI and HindIII sites and Pseudomonas putida KT2440 chromosomal DNA as a template. After digestion with restriction enzymes, the PCR product is ligated into the pET28b(+) vector. Resulting plasmid contains the coding sequence in frame with a DNA sequence encoding a His-tag, which resulted in a hexahistidine tail. For protein-His6 expression, plasmid is transformed into Escherichia coli BL21.; Pseudomonas putida [Van Dillewijn 2008a]

Purification:
- by nickel affinity chromatography and eluted with a continuous imidazole gradient; Pseudomonas putida [Van Dillewijn 2008b]
- by nickel affinity chromatography using a continuous imidazole gradient; Pseudomonas putida [Wittich 2008]
- His6-tagged protein is purified by nickel affinity chromatography and eluted with a continuous imidazole gradient.; Pseudomonas putida [Van Dillewijn 2008a]

Names used:
- flavoprotein reductase; Pseudomonas putida [Wittich 2008]
- old yellow enzyme; Pseudomonas putida [Van Dillewijn 2008a]
- OYE; Pseudomonas putida [Van Dillewijn 2008a]
- XenA; Pseudomonas putida [Osorio 2019, Ball 2020]
- XenB; Pseudomonas putida, Pseudomonas aeruginosa [Van Dillewijn 2008a, Fetar 2011, Osorio 2019, Ball 2020]
- XenB protein (type II hydride transferase of the old yellow enzyme (OYE) family of flavoproteins); Pseudomonas putida [Van Dillewijn 2008b]
- xenobiotic reductase A; Pseudomonas putida [Osorio 2019, Ball 2020]
- xenobiotic reductase B; Pseudomonas putida [Van Dillewijn 2008b, Wittich 2008, Osorio 2019, Ball 2020]
- xenobiotic reductase B (family of flavoproteins); Pseudomonas putida [Van Dillewijn 2008a]
- xenobiotic reductase B (XenB)-like flavin reductase; Pseudomonas putida [Wittich 2008]

References:
[Van Dillewijn 2008a] Van Dillewijn, P.; Wittich, R.M.; Caballero, A.; Ramos, J.L. Subfunctionality of hydride transferases of the old yellow enzyme family of flavoproteins of Pseudomonas putida (2008), Appl. Environ. Microbiol., 74, 6703-6708.
[Van Dillewijn 2008b] Van Dillewijn, P.; Wittich, R.M.; Caballero, A.; Ramos, J.L. Type II hydride transferases from different microorganisms yield nitrite and diarylamines from polynitroaromatic compounds (2008), Appl. Environ. Microbiol., 74, 6820-6823.
[Wittich 2008] Wittich, R.M.; Haidour, A.; Van Dillewijn, P.; Ramos, J.L. OYE flavoprotein reductases initiate the condensation of TNT-derived intermediates to secondary diarylamines and nitrite (2008), Environ. Sci. Technol., 42, 734-739.
[Fetar 2011] Fetar, H.; Gilmour, C.; Klinoski, R.; Daigle, D.M.; Dean, C.R.; Poole, K. mexEF-oprN multidrug efflux operon of Pseudomonas aeruginosa: regulation by the MexT activator in response to nitrosative stress and chloramphenicol (2011), Antimicrob. Agents Chemother., 55, 508-514.
[Ho 2004] Ho, E.; Kahng, H.; Oh, K. Characterization of nitroreductase purified from TNT-degrading bacterium, Pseudomonas sp. HK-6 (2004), Korean J. Microbiol. Biotechnol., 32, 230-237.
[Osorio 2019] Osorio, M.I.; Cabrera, M.A.; Gonzalez-Nilo, F.; Perez-Donoso, J.M. Odd loop regions of XenA and XenB enzymes modulate their interaction with nitro-explosives compounds and provide structural support for their regioselectivity (2019), J. Chem. Inf. Model., 59, 3860-3870 .
[Ball 2020] Ball, P.; Halliwell, J.; Anderson, S.; Gwenin, V.; Gwenin, C. Evaluation of two xenobiotic reductases from Pseudomonas putida for their suitability for magnetic nanoparticle-directed enzyme prodrug therapy as a novel approach to cancer treatment (2020), MicrobiologyOpen, 9, e1110 .